stilbene oxide
Trichoplusia ni, Comparative Toxicogenomics Database, MeSH C025906

Stilbene oxide affects the activity of protein:
- JHE (PMID 15893999)
